The hydrogenotrophic methanogenic pathway
Roles of Coenzyme F420-Reducing Hydrogenases and Hydrogen- and F420-Dependent Methylenetetrahydromethanopterin Dehydrogenases in Reduction of F420 and Production of Hydrogen during Methanogenesis . Erik L. Hendrickson, et al. J Bacteriol. 2008 Jul;190(14):4818-4821. PMC2447022, F1

The hydrogenotrophic methanogenic pathway. See reference for a full description of methanogenesis. The Hmd-Mtd cycle is boxed. Abbreviations: CoB, coenzyme B; CoM, coenzyme M; F420, coenzyme F420; Fd, ferredoxin; Frc, cysteine-containing F420-reducing hydrogenase; Fru, selenocysteine-containing F420-reducing hydrogenase; Mer, methylenetetrahydromethanopterin reductase; MFR, methanofuran.
